A human disease entry

[Genes]
  NPR2 (natriuretic peptide receptor 2)

[Pathways]
  cGMP-PKG signaling pathway (hsa04022)
  Vascular smooth muscle contraction (hsa04270)

[Networks]
  Hormone/cytokine signaling (nt06325)

Name of this disease: Miura-type epiphyseal chondrodysplasia
KEGG disease H02679
Category: Congenital malformation

Epiphyseal chondrodysplasia, Miura type (ECDM) is a skeletal dysplasia with tall stature, arachnodactyly of the hands, macrodactyly of the great toes, scoliosis, coxa valga, and slipped capital femoral epiphysis. The disease is caused by heterozygous mutation in the NPR2 gene on chromosome 9p13 and relates to defective natriuretic peptide signaling pathway.

[Classification]
  Human diseases in ICD-11 classification > 20 Developmental anomalies > Multiple developmental anomalies or syndromes > LD2C  Overgrowth syndromes
  Pathway-based classification of diseases > Endocrine system > nt06325  Hormone/cytokine signaling

[Cross-references]
  ICD-11: LD2C
  OMIM: 615923

[References]
  Kenis V et al. A new family with epiphyseal chondrodysplasia type Miura. Am J Med Genet A 185:112-118 (2021) doi:10.1002/ajmg.a.61923
  Miura K et al. An overgrowth disorder associated with excessive production of cGMP due to a gain-of-function mutation of the natriuretic peptide receptor 2 gene. PLoS One 7:e42180 (2012) PMID:22870295 [NPR2]
